EC 3.4.22.37: gingipain R (BRENDA) (part 6 of 6)

Protein in Porphyromonas gingivalis W50: W50 [Kirszbaum 1995]

Protein in Porphyromonas gingivalis H66: H66 [Potempa 1995]

Protein in Porphyromonas gingivalis RgpA: RgpA [Veith 2004]

Organism in unnamed organism: strain ATCC33277 [Kato 2008]

Protein in Porphyromonas gingivalis K1A: studied in [Bao 2014]

References:
[Kirszbaum 1995] Kirszbaum, L.; Sotiropoulos, C.; Jackson, C.; Cleal, S.; Slakeski, N.; Reynolds, E.C. Complete nucleotide sequence of a gene prtR of Porphyromonas gingivalis W50 encoding a 132 kDa protein that contains an arginine-specific thiol endopeptidase domain and a haemagglutinin domain (1995), Biochem. Biophys. Res. Commun., 207, 424-431.
[Potempa 1995] Potempa, J.; Pike, R.; Travis, J. The multiple forms of trypsin-like activity present in various strains of Porphyromonas gingivalis are due to the presence of either Arg-gingipain or Lys-gingipain (1995), Infect. Immun., 63, 1176-1182.
[Veith 2004] Veith, P.D.; Chen, Y.Y.; Reynolds, E.C. Porphyromonas gingivalis RgpA and Kgp proteinases and adhesins are C terminally processed by the carboxypeptidase CPG70 (2004), Infect. Immun., 72, 3655-3657.
[Kato 2008] Kato, T.; Tsuda, T.; Inaba, H.; Kawai, S.; Okahashi, N.; Shibata, Y.; Abiko, Y.; Amano, A. Porphyromonas gingivalis gingipains cause G(1) arrest in osteoblastic/stromal cells (2008), Oral Microbiol. Immunol., 23, 158-164.
[Bao 2014] Bao, K.; Belibasakis, G.N.; Thurnheer, T.; Aduse-Opoku, J.; Curtis, M.A.; Bostanci, N. Role of Porphyromonas gingivalis gingipains in multi-species biofilm formation (2014), BMC Microbiol., 14, 258.